epigallocatechin gallate
Drosophila melanogaster, Comparative Toxicogenomics Database, MeSH C045651

Interactions in context:
- [epigallocatechin gallate co-treated with gallocatechol co-treated with epicatechin gallate co-treated with Catechin co-treated with CAT protein] results in decreased susceptibility to Hydrogen Peroxide (PMID 17440995)
- [epigallocatechin gallate co-treated with gallocatechol co-treated with epicatechin gallate co-treated with Catechin co-treated with CAT protein] results in decreased susceptibility to Paraquat (PMID 17440995)
- [epigallocatechin gallate co-treated with gallocatechol co-treated with epicatechin gallate co-treated with Catechin] results in increased activity of CAT protein (PMID 17440995)
- epigallocatechin gallate affects the reaction [PARK protein affects the susceptibility to Paraquat] (PMID 23046578)
- [epigallocatechin gallate co-treated with gallocatechol co-treated with epicatechin gallate co-treated with Catechin co-treated with SOD1 protein] results in decreased susceptibility to Hydrogen Peroxide (PMID 17440995)
- [epigallocatechin gallate co-treated with gallocatechol co-treated with epicatechin gallate co-treated with Catechin co-treated with SOD1 protein] results in decreased susceptibility to Paraquat (PMID 17440995)
- [epigallocatechin gallate co-treated with gallocatechol co-treated with epicatechin gallate co-treated with Catechin] results in increased activity of SOD1 protein (PMID 17440995)
- [epigallocatechin gallate co-treated with gallocatechol co-treated with epicatechin gallate co-treated with Catechin] results in increased activity of SOD2 protein (PMID 17440995)

Effects on cell and tissue processes:
- [epigallocatechin gallate affects the reaction [PARK protein affects the susceptibility to Paraquat]] which affects multicellular organismal locomotion (PMID 23046578)
